Regulon: ManR1 regulon
Species: Pseudoalteromonas tunicata D2
Database: RegPrecise 3
Biological process: Mannosides utilization; Mannose utilization
Effector: Mannose
Regulator family: LacI
Regulator locus tag: PTD2_03216
Regulog: ManR1 - Alteromonadales
Regulator type: Transcription factor
Regulation mode: repressor
Size: 2 genes in 2 operons
Method: comparative genomics reconstruction; positions are relative to the first gene's start codon

Regulated operons:
Operon manI
  Site: TTATTGGAGCGTTCCAAAAG at -69 (score 6)
  manI (PTD2_02171): D-mannose isomerase (EC 5.3.1.7)
Operon mnnA1
  Site: TGCTTGGAACGATCCAATTA at -31 (score 6)
  mnnA1 (PTD2_02161): Alpha-1,2-mannosidase
